OptFlux repository model iBP722: Threonine and Lysine Metabolism
Organism: an organism that the file does not name
10 reactions and 12 genes.
The model file names no subsystems; reactions are grouped by the subsystem or pathway that their identifiers have in BiGG, VMH, KEGG or MetaCyc, so a group may be only a fragment of its pathway.

1. N-Succinyl-LL-2,6-diaminoheptanedioate amidohydrolase (SDPDS), EC 3.5.1.18
   Water + N-Succinyl-LL-2,6-diaminoheptanedioate → LL-2,6-Diaminoheptanedioate + Succinate  (cytosol)
   Genes: Asuc_0807

2. LL-2,6-Diaminoheptanedioate 2-epimerase (DAPE), EC 5.1.1.7
   LL-2,6-Diaminoheptanedioate ⇌ meso-2,6-Diaminoheptanedioate  (cytosol)
   Genes: Asuc_1968

3. meso-2,6-diaminoheptanedioate carboxy-lyase (L-lysine-forming) (DAPDC), EC 4.1.1.20
   meso-2,6-Diaminoheptanedioate → CO2 + L-Lysine  (cytosol)
   Genes: Asuc_0188

4. N-Succinyl-L-2,6-diaminoheptanedioate:2-oxoglutarate amino-transferase (SDPTA), EC 2.6.1.17
   2-Oxoglutarate + N-Succinyl-LL-2,6-diaminoheptanedioate ⇌ L-Glutamate + N-Succinyl-2-L-amino-6-oxoheptanedioate  (cytosol)
   Genes: Asuc_0913

5. Succinyl-CoA:2,3,4,5-tetrahydropyridine-2,6-dicarboxylate N-succinyltransferase (THDPS), EC 2.3.1.117
   Water + 2,3,4,5-Tetrahydrodipicolinate + Succinyl-CoA ⇌ CoA + N-Succinyl-2-L-amino-6-oxoheptanedioate  (cytosol)
   Genes: Asuc_1388

6. L-homoserine:NADP+ oxidoreductase (HSDy), EC 1.1.1.3
   NADPH + L-Aspartate 4-semialdehyde + H+ → NADP+ + L-Homoserine  (cytosol)
   Genes: Asuc_0801

7. ATP:L-homoserine O-phosphotransferase (HSK), EC 2.7.1.39
   ATP + L-Homoserine → O-Phospho-L-homoserine + ADP  (cytosol)
   Genes: Asuc_0802

8. O-phospho-L-homoserine phosphate-lyase (adding water;L-threonine-forming) (THRS), EC 4.2.3.1
   O-Phospho-L-homoserine + Water → L-Threonine + Orthophosphate  (cytosol)
   Genes: Asuc_0803 or Asuc_1297

9. L-Aspartate-4-semialdehyde:NADP+ oxidoreductase (phosphorylating) (ASAD), EC 1.2.1.11
   NADP+ + L-Aspartate 4-semialdehyde + Orthophosphate ⇌ NADPH + 4-Phospho-L-aspartate + H+  (cytosol)
   Genes: Asuc_0278 or Asuc_1595

10. ATP:L-aspartate 4-phosphotransferase (ASPK), EC 2.7.2.4
   L-Aspartate + ATP → ADP + 4-Phospho-L-aspartate  (cytosol)
   Genes: Asuc_0925 or Asuc_0801

Genes: Asuc_0807, Asuc_0802, Asuc_0913, Asuc_0801, Asuc_0278, Asuc_1595, Asuc_0188, Asuc_0925, Asuc_1388, Asuc_1968, Asuc_0803, Asuc_1297